Type: protein
Organism: Homo sapiens

Curated causal relations that act on it:
- LDB1 (LIM domain-binding protein 1) up-regulates the activity of [this protein] by binding.
  Evidence (PMID 17005264; Homo sapiens, HEK-293 cell): Cofactor CLIM2 promotes the repressive action of LIM homeodomain transcription factor [this protein] in the expression of porcine pituitary glycoprotein hormone alpha subunit gene.
- MSX1 (Homeobox protein MSX-1) down-regulates the activity of [this protein] by binding.
  Evidence (PMID 9697309; in vitro; 2): Protein complex formation between Msx1 and [this protein] homeoproteins is incompatible with DNA binding activity

Regulated entity: LHX2
Identifier: P50458
Protein name: LIM/homeobox protein Lhx2